TRIM11 (Homo sapiens): relations recorded in Comparative Toxicogenomics Database

TRIM11 is affected by 4,4'-sulfonyldiphenol [PMID 31601247]; Aflatoxin B2 alpha [PMID 30157460]; Zinc deficiency [PMID 18593933]; acrolein [PMID 32699268]; alpha-pinene [PMID 32699268]; aristolochic acid A [PMID 33212167]; benzene [PMID 19162166]; benzo[a]pyrene [PMID 27901495, 30157460]; copper(II) sulfate [PMID 19549813]; cyclosporin A [PMID 25562108]; lead(0) [PMID 19921347]; methylmercury chloride [PMID 28001369]; ozone [PMID 32699268]; quercetin [PMID 21632981]; sunitinib [PMID 31533062]; tunicamycin [PMID 22378314]; urethane [PMID 28818685]; valproic acid [PMID 29154799]; volatile organic compound [PMID 32699268].